Interleukin-20 family signaling (part 2 of 2)

Organism: Homo sapiens
Source: Reactome R-HSA-8854691; GO: cytokine-mediated signaling pathway (GO:0019221)

Parent pathway: Signaling by Interleukins

Steps, following the curated links (steps without a link are placed after those that make their inputs), 56 in all:

Step 41. IFNL1:IFNLR1:p-JAK1:IL10RB:p-TYK2 phosphorylates IFNLR1
Inputs: IFNL1:IFNLR1:p-JAK1:IL10RB:p-TYK2 [plasma membrane] + ATP [cytosol]
Outputs: IFNL1:p-Y343-Y517-IFNLR1:p-JAK1:IL10RB:p-TYK2 [plasma membrane] + ADP [cytosol]
Catalysed by: IFNL1:IFNLR1:p-JAK1:IL10RB:p-TYK2 [plasma membrane], transmembrane receptor protein tyrosine kinase activity (EC 2.7.10.1)
Interferon lambda receptor 1 receptor (IFNLR1, IL28RA) is believed to be phosphorylated by the Interferon lambda-1 (IFNL1 or IL29) complex (Sheppard et al. 2003). This complex is formed by IFNL1, IFNLR1, which is associated with phosphorylated Tyrosine protein kinase JAK1 (JAK1) and Interleukin 10 receptor beta (IL10RB), which is associated with phosphorylated Non-receptor tyrosine-protein kinase TYK2 (TYK2). IFNL1 induced Signal transducer and activator of transcription 2 (STAT2) tyrosine phosphorylation but not that of other STATs is at least partly mediated by IFNLR1 tyrosines 343 and 517 (Dumoutier et al. 2004). This is a black box event because there is not enough evidence to associate specific tyrosines with the binding of STATs and because the phosphorylation of these tyrosines is inferred from the STAT signaling mechanisms of related receptors.
Where:
  IFNL1:IFNLR1:p-JAK1:IL10RB:p-TYK2 = complex of IL10RB:p-TYK2, IFNLR1:p-JAK1, IFNL1
  IL10RB:p-TYK2 = complex of IL10RB, p-TYK2 {phosphorylated residue}
  IFNLR1:p-JAK1 = complex of IFNLR1, p-JAK1 {phosphorylated residue}
  IFNL1:p-Y343-Y517-IFNLR1:p-JAK1:IL10RB:p-TYK2 = complex of IL10RB:p-TYK2, p-Y343-Y517-IFNLR1:p-JAK1, IFNL1
  p-Y343-Y517-IFNLR1:p-JAK1 = complex of p-JAK1 {phosphorylated residue}, p-Y343-Y517-IFNLR1
  p-Y343-Y517-IFNLR1: with O4'-phospho-L-tyrosine at 343, O4'-phospho-L-tyrosine at 517
References, PMID: 15166220, 12469119
Next: step 42

Step 42. IFNL1:p-Y434,Y517-IFNLR1:p-JAK1:IL10RB:p-TYK2 binds STAT1, STAT2, STAT3, STAT4, STAT5
Inputs: IFNL1:p-Y343-Y517-IFNLR1:p-JAK1:IL10RB:p-TYK2 [plasma membrane] + STAT1, STAT2, STAT3, STAT4, STAT5 [cytosol]
Outputs: IFNL1:p-Y343-Y517-IFNLR1:p-JAK1:IL10RB:p-TYK2:STAT1,STAT2, STAT3, STAT4, STAT5 [plasma membrane]
IFNL1 can induce phosphorylation of Signal transducer and activator of transcription 1 alpha/beta (STAT1), Signal transducer and activator of transcription 2 (STAT2) , Signal transducer and activator of transcription 3 (STAT3) , Signal transducer and activator of transcription 4 (STAT4) ,Signal transducer and activator of transcription 5 (STAT5) (Dumoutier et al. 2004, Novak et al. 2008), Signal transducer and activator of transcription 2 (STAT2)(Dickensheets et al. 2013), Signal transducer and activator of transcription 4 (STAT4) and Signal transducer and activator of transcription 5 (STAT5) (Dumoutier et al. 2004).
This is a black-box event because direct evidence for STAT4 and 5-binding and activation is lacking. STAT binding is inferred from subsequent phosphorylation in response to IFNL1 (Jordan et al. 2007).
Where:
  STAT1, STAT2, STAT3, STAT4, STAT5 = any of STAT1, STAT2, STAT3, STAT4, STAT5
  STAT5 = any of STAT5A, STAT5B
  IFNL1:p-Y343-Y517-IFNLR1:p-JAK1:IL10RB:p-TYK2:STAT1,STAT2, STAT3, STAT4, STAT5 = complex of IFNL1:p-Y343-Y517-IFNLR1:p-JAK1:IL10RB:p-TYK2, STAT1, STAT2, STAT3, STAT4, STAT5
References, PMID: 17361203, 18830264, 15166220, 23258595
Next: step 43

Step 43. STAT1 is phosphorylated after IL29-IL29 receptor interaction
Inputs: IFNL1:p-Y343-Y517-IFNLR1:p-JAK1:IL10RB:p-TYK2:STAT1,STAT2, STAT3, STAT4, STAT5 [plasma membrane] + 2 ATP [cytosol]
Outputs: 2 ADP [cytosol] + IFNL1:p-Y343-Y517-IFNLR1:p-JAK1:IL10RB:p-TYK2:p-STAT1, p-Y-STAT2, p-STAT3 [plasma membrane]
Catalysed by: IFNL1:p-Y343-Y517-IFNLR1:p-JAK1:IL10RB:p-TYK2:STAT1,STAT2, STAT3, STAT4, STAT5 [plasma membrane], transmembrane receptor protein tyrosine kinase activity (EC 2.7.10.1)
IFNL1 can induce phosphorylation of Signal transducer and activator of transcription 1 alpha/beta (STAT1), Signal transducer and activator of transcription 3 (STAT2), Signal transducer and activator of transcription 3 (STAT3), Signal transducer and activator of transcription 4 (STAT4) and Signal transducer and activator of transcription 5 (STAT5) (Dumoutier et al. 2004, Novak et al. 2008, Dickensheets et al. 2013) via stimulation of the Interferon lambda-1 (IFNL1) receptor complex. This complex consists of IFNL1, IFNLR1, which is associated with phosphorylated Tyrosine-protein kinase JAK1 (JAK1), Interleukin-10 receptor beta (IL10RB), which is associated with phosphorylated Non-receptor tyrosine-protein kinase TYK2 (TYK2) and STAT1.
This is a black-box event because direct evidence for STAT4 and 5 binding and activation is lacking (Jordan et al. 2007).
Where:
  IFNL1:p-Y343-Y517-IFNLR1:p-JAK1:IL10RB:p-TYK2:p-STAT1, p-Y-STAT2, p-STAT3 = complex of IFNL1:p-Y343-Y517-IFNLR1:p-JAK1:IL10RB:p-TYK2, p-STAT1, p-Y-STAT2, p-STAT3, p-STAT4,p-STAT5
  p-STAT1, p-Y-STAT2, p-STAT3, p-STAT4,p-STAT5 = any of p-STAT1, p-Y-STAT2, p-STAT3, p-STAT4 {phosphorylated residue}, p-Y694-STAT5A, p-STAT5B
  p-STAT1: with phosphorylated residue
  p-Y-STAT2: with O4'-phospho-L-tyrosine
  p-STAT3: with phosphorylated residue
  p-Y694-STAT5A, p-STAT5B = any of p-Y694-STAT5A, p-STAT5B
  p-Y694-STAT5A: with O4'-phospho-L-tyrosine at 694
  p-STAT5B: with phosphorylated residue
References, PMID: 18830264, 15166220
Next: step 44

Step 44. phosphorylated STAT1 dissociates from IL29-IL29 receptor complex
Inputs: IFNL1:p-Y343-Y517-IFNLR1:p-JAK1:IL10RB:p-TYK2:p-STAT1, p-Y-STAT2, p-STAT3 [plasma membrane]
Outputs: IFNL1:p-Y343-Y517-IFNLR1:p-JAK1:IL10RB:p-TYK2 [plasma membrane] + p-STAT1, p-Y-STAT2, p-STAT3, p-STAT4,p-STAT5 [cytosol]
Phosphorylated Signal transducer and activator of transcription 1 alpha/beta (STAT1), Phosphorylated Signal transducer and activator of transcription 2 (STAT2) , Phosphorylated Signal transducer and activator of transcription 3 (STAT3) , Phosphorylated Signal transducer and activator of transcription 4 (STAT4) and Phosphorylated Signal transducer and activator of transcription 5 (STAT5) are believed to dissociate from the receptor complex (Dumoutier et al. 2004, Novak et al. 2008). This is a black-box event because dissociation is inferred from other interleukin signaling cascades such as Interleukin-10 (Niemand et al. 2003, Braum et al. 2013, Xiong et al. 2014, Sheikh et al. 2006) where dissociation occurs before STAT dimerization and translocation to the nucleus.
References, PMID: 12626585, 24743778, 18830264, 15166220, 23875025, 14764663
Next: step 53, step 45

Step 45. p-STAT1 dimerizes
Inputs: 2 p-STAT1
Outputs: 2 x p-STAT1
Location: cytosol
Signal transducer and activator of transcription 1alpha/beta (STAT1) is believed to dimerize after it dissociates from the Interleukin-24 (IL24) receptor complex. This is a black box event because dimerization is inferred from STAT1 dimerization in response to Interferon gamma (IFNG) (Wehinger et al. 1996) and the observed translocation of STAT1 to the nucleus in response to IL24 (Parrish-Novak et al. 2002).
Where:
  2 x p-STAT1 = complex of 2 p-STAT1
References, PMID: 12351624, 8830676
Next: step 46

Step 46. stat1 translocates from the cytosol to the nucleoplasm
Inputs: 2 x p-STAT1 [cytosol]
Outputs: 2 x p-STAT1 [nucleoplasm]
Signal transducer and activator of transcription 1 alpha/beta (STAT1) dimer translocates from the cytosol to the nucleus after Interleukin-24 stimulus (IL24) (in BHK cells bearing IL 20RA/IL 20RB) (Parrish Novak et al. 2007). This is a black box event because the mechanism by which this event occurs (diffusion, transport) is unknown (Darnell 1997).
References, PMID: 12351624, 9287210
Leads on, in another pathway, to: STAT1 dimer binding to CD274 gene (in Regulation of PD-L1(CD274) transcription)

Step 47. IL28 binds to IL28 receptor complex
Inputs: IL10RB:TYK2 [plasma membrane] + IFNLR1:JAK1 [plasma membrane] + IFNL2,IFNL3 [extracellular region]
Outputs: IFNL2,IFNL3:IFNLR1:JAK1:IL10RB:TYK2 [plasma membrane]
Interferon lambda-1 (IFNL1) binds Interleukin-10 receptor subunit beta (IL10RB), which is associated with Non-receptor tyrosine-protein kinase TYK2 (TYK2), and Interferon lambda receptor-1 (IFNLR1), which is associated with Tyrosine-protein kinase JAK1 (JAK1). Interferon lambda-2 (IFNL2, IL28A), Interleukin-28B (IL28B, Interferon lambda-3) and Interferon lambda-1 (IFNL1, Interleukin-29) are related cytokines, collectively known as the type III interferons. They are distantly related to the type I interferons (IFNs) and are members of the class II cytokine family, which includes type I, II, and III interferons and the Interleukin-10 family (IL10, Interleukin-19 (IL19), Interleukin-20 (IL20), Interleukin-22 (IL22), Interleukin-24 (IL24), and Interleukin-26 (IL26)). They are encoded by genes that form a cluster on 19q13. Expression of all three IFNLs can be induced by viral infection. They share a heterodimeric class II cytokine receptor that consists of IFNLR1 and interleukin-10 receptor beta (IL10RB) (Kotenko et al. 2003, Sheppard et al. 2003). IL10RB is also part of the receptor complexes for IL10, IL22, IL24 and IL26. IFNL1, IFNL2 and IFNL3, like type I IFNs, can signal through ISRE regulatory sites and are likely to provide antiviral activity by the induction of at least a subset of IFN-stimulated genes (Dumoutier et al. 2004, Gad et al 2004, Sheppard et al. 2003).
Where:
  IL10RB:TYK2 = complex of TYK2, IL10RB
  IFNLR1:JAK1 = complex of IFNLR1, JAK1
  IFNL2,IFNL3 = any of IFNL2, IFNL3
  IFNL2,IFNL3:IFNLR1:JAK1:IL10RB:TYK2 = complex of IL10RB:TYK2, IFNLR1:JAK1, IFNL2,IFNL3
References, PMID: 23291588, 15166220, 20712454, 19457860

Step 48. IL24 binds to IL22RA1:JAK1:IL20RB
Inputs: IL22RA1:JAK1:IL20RB [plasma membrane] + IL24 [extracellular region]
Outputs: IL24:IL22RA1:JAK1:IL20RB [plasma membrane]
Interleukin-24 (IL24) (and Interleukin-20 (IL20)) can activate a complex that consists of Interleukin-22 receptor subunit alpha-1 (IL22RA1), which is associated with Tyrosine-protein kinase JAK1 (JAK1) and Interleukin-20 receptor B (IL20RB) (Dumoutier et al. 2001, Parrish-Novak et al. 2002). As it is not clear whether the receptor can form in the absence of ligand, association of the ligand with the receptor trimer is represented here as an uncertain event.
Where:
  IL22RA1:JAK1:IL20RB = complex of IL22RA1:JAK1, IL20RB
  IL22RA1:JAK1 = complex of IL22RA1, JAK1
  IL24:IL22RA1:JAK1:IL20RB = complex of IL22RA1:JAK1:IL20RB, IL24
References, PMID: 12351624, 11564763
Next: step 49

Step 49. IL24:IL22RA1:JAK1:IL20RB phosphorylates JAK1
Inputs: IL24:IL22RA1:JAK1:IL20RB [plasma membrane] + ATP [cytosol]
Outputs: ADP [cytosol] + IL24:IL22RA1:p-JAK1:IL20RB [plasma membrane]
Catalysed by: IL24:IL22RA1:JAK1:IL20RB [plasma membrane], transmembrane receptor protein tyrosine kinase activity (EC 2.7.10.1)
Tyrosine-protein kinase JAK1 (JAK1) is phosphorylated after Interleukin-24 (IL24) ligand interaction with its receptor. There are two IL24 receptors. One consists of Interleukin-20 receptor subunit alpha (IL20RA), Tyrosine-protein kinase JAK1 (JAK1) and Interleukin-20 receptor subunit beta (IL20RB), the other, represented in this event, uses interleukin-22 receptor subunit alpha-1 (IL22RA1) instead of IL20RA (Dumoutier et al. 2001, Wang et al. 2002). IL22RA1 can bind JAK1 (Ferrao et al. 2016). IL24 can stimulate JAK1 phosphorylation in human colonic subepithelial myofibroblasts, where the components of both forms of the IL24 receptor are expressed (Andoh et al. 2009). It has been demonstrated that both forms of the IL24 receptor can activate STAT3 (Dumoutier et al. 2001, Wang et al. 2002). Based on the consensus understanding of JAK/STAT signaling, STAT3 activation is very likely to be preceded by JAK1 phosphorylation and it is therefore likely that JAK1 is phosphorylated in both forms of the IL24 receptor. This is a black box event because it has not been established that both forms of the IL24 receptor are involved in JAK1 phosphorylation.
Where:
  IL24:IL22RA1:p-JAK1:IL20RB = complex of IL20RB, IL24, IL22RA1:p-JAK1
  IL22RA1:p-JAK1 = complex of p-JAK1 {phosphorylated residue}, IL22RA1
References, PMID: 12351624, 19535621, 11706020, 11564763, 27133025
Next: step 50

Step 50. STAT3 binds to IL24:IL22RA1:p-JAK1:IL20RB
Inputs: STAT3 [cytosol] + IL24:IL22RA1:p-JAK1:IL20RB [plasma membrane]
Outputs: IL24:IL22RA1:p-JAK1:IL20RB:STAT3 [plasma membrane]
Signal transducer and activator of transcription 3 (STAT3) is believed to bind the Interleukin-24 (IL24) receptor complex (Parrish Novak et al. 2002, Wang et al. 2002, Andoh et al. 2009). There are two forms of the IL24 receptor. The receptor complex represented here consists of IL24, Interleukin 22 receptor subunit alpha 1 (IL22RA1), phosphorylated Tyrosine-protein kinase JAK1 (JAK1) and Interleukin-20 receptor subunit beta (IL20RB). Both forms of the IL24 receptor can activate STAT3 (Dumoutier et al. 2001, Wang et al. 2002). Based on the consensus understanding of JAK/STAT signaling, STAT3 activation is very likely to be preceded by STAT3 binding to the IL24 receptor.
This is a black box event because STAT3 binding is inferred as a prerequisite for STAT3 phosphorylation, based on STAT3 binding by the related IL10 receptor (Riley et al. 1999).
Where:
  IL24:IL22RA1:p-JAK1:IL20RB:STAT3 = complex of STAT3, IL24:IL22RA1:p-JAK1:IL20RB
References, PMID: 8910398, 12351624, 11706020, 19535621, 10347215, 27133025
Next: step 51

Step 51. IL24:IL22RA1:p-JAK1:IL20RB:STAT3 phosphorylates STAT3
Inputs: IL24:IL22RA1:p-JAK1:IL20RB:STAT3 [plasma membrane] + ATP [cytosol]
Outputs: ADP [cytosol] + IL24:IL22RA1:p-JAK1:IL20RB:p-STAT3 [plasma membrane]
Catalysed by: IL24:IL22RA1:p-JAK1:IL20RB:STAT3 [plasma membrane], transmembrane receptor protein tyrosine kinase activity (EC 2.7.10.1)
Signal transducer and activator of transcription 3 (STAT3) is phosphorylated after binding to Interleukin-24 (IL24) activated receptor complex. This activated receptor complex is formed by IL24 ligand, Interleukin-22 receptor subunit alpha-1 (IL22RA1), phosphorylated Tyrosine-protein kinase JAK1 (JAK1) and Interleukin-20 receptor subunit beta (IL20RB) (Parrish-Novak et al. 2002, Wang et al. 2002, Dumoutier et al. 2001).
This is a black box event since the identity of the phosphorylated residues in STAT3 is unknown.
Where:
  IL24:IL22RA1:p-JAK1:IL20RB:p-STAT3 = complex of p-STAT3, IL24:IL22RA1:p-JAK1:IL20RB
References, PMID: 12351624, 11706020, 11564763
Next: step 52

Step 52. p-STAT3 dissociates from IL24:IL22RA1:p‑JAK1:IL20RB:p‑STAT3
Inputs: IL24:IL22RA1:p-JAK1:IL20RB:p-STAT3 [plasma membrane]
Outputs: p-STAT3 [cytosol] + IL24:IL22RA1:p-JAK1:IL20RB [plasma membrane]
Phosphorylated Signal transducer and activator of transcription 3 (STAT3) dissociates from Interleukin-24 (IL24) activated receptor complex. This activated receptor complex is formed by IL24 ligand, Interleukin-22 receptor subunit alpha-1 (IL22RA1), phosphorylated Tyrosine-protein kinase JAK1 (JAK) and Interleukin-20 receptor subunit beta (IL20RB) (Parrish-Novak et al. 2002).
This is a black box event since there is no direct evidence of this dissociation but there is evidence dissociation occurs before translocation in other interleukin signaling cascades.
References, PMID: 12351624, 11706020
Next: step 53

Step 53. p-STAT3 dimerizes
Inputs: 2 p-STAT3
Outputs: 2 x p-STAT3
Location: cytosol
Phosphorylated Signal transducer and activator of transcription 3 (STAT3) is believed to dimerize after it dissociates from the Interleukin-24 (IL24) receptor complex.
This is a black box event because dimerization is inferred from STAT3 dimerization in response to interleukin-10 (Niemand et al. 2003) and the observed translocation of STAT3 to the nucleus in response to IL24 (Parrish-Novak et al. 2002). In several other cytokine signalling cascades a phosphorylated dimer is necessary for binding to DNA and gene transcription (Park et al. 2000).
Where:
  2 x p-STAT3 = complex of 2 p-STAT3
References, PMID: 12626585, 12351624, 10915797
Next: step 54

Step 54. p-STAT3 dimer translocates from cytosol to nucleoplasm
Inputs: 2 x p-STAT3 [cytosol]
Outputs: 2xp-STAT3 [nucleoplasm]
Phosphorylated Signal transducer and activator of transcription 3 (STAT3) dimer translocates from the cytosol to the nucleoplasm after Interleukin-24 (IL24) stimulus (in BHK570 cells). Signal transducer and activator of transcription 1 alpha/beta (STAT1) was also translocated but only at high Interleukin-20 (IL20) doses (Parrish-Novak et al. 2002).
This is a black box event because the mechanism of translocation is not fully represented and may not require STAT3 dimer formation, but it can be inferred from the pattern of other Interleukins as IL10 signaling cascade (Niemand et al. 2003).
Where:
  2xp-STAT3 = complex of 2 p-STAT3
References, PMID: 12626585, 12351624
Next: step 55

Step 55. Expression of SOCS3
Inputs: SOCS3 gene
Outputs: SOCS3 mRNA
Location: nucleoplasm
Positive regulators: 2xp-STAT3
Overexpression and production of Suppressor of cytokine signaling 3 (SOCS3) has been reported after Interleukin 24 (IL24) stimulus (Andoh et al. 2009, Uto-Konomi et al. 2012).
This is a black box event since details about the binding to DNA, transcription and translation are omitted.
References, PMID: 19535621, 22792286

Step 56. IL20 binds to IL22RA1:JAK1:IL20RB
Inputs: IL22RA1:JAK1:IL20RB [plasma membrane] + IL20 [extracellular region]
Outputs: IL20:IL22RA1:JAK1:IL20RB [plasma membrane]
Interleukin-20 (IL20) (and Interleukin-24 (IL24)) can activate a complex that consists of Interleukin-22 receptor subunit alpha-1 (IL22RA1), which is associated with Tyrosine-protein kinase JAK1 (JAK1) and Interleukin-20 receptor B (IL20RB) (Dumoutier et al. 2001, Parrish-Novak et al. 2002). As it is not clear whether the receptor can form in the absence of ligand, association of the ligand with the receptor trimer is represented here as an uncertain event.
Where:
  IL20:IL22RA1:JAK1:IL20RB = complex of IL20RB, IL22RA1:p-JAK1, IL20
References, PMID: 12351624, 11564763

Participating genes (26): IFNL1, IFNL2, IFNL3, IFNLR1, IL10RB, IL19, IL20, IL20RA, IL20RB, IL22, IL22RA1, IL22RA2, IL24, IL26, JAK1, JAK2, JAK3, PTPN11, SOCS3, STAT1, STAT2, STAT3, STAT4, STAT5A, STAT5B, TYK2